Reaction: 1-methyl-7H-xanthine + O2 + H2O = 1-Methyluric acid + H2O2
Mass and charge balanced.
Compounds:
- 1-methyl-7H-xanthine (MNXM1106901; chebi:68444), C6H6N4O2, charge 0, SMILES CN1C(=O)NC2=C(NC=N2)C1=O
- O2 (MNXM735438; chebi:15379), O2, charge 0, SMILES O=O
- H2O (WATER; mnx:WATER), H2O, charge 0, SMILES [H]O[H]
- 1-Methyluric acid (MNXM1372254; seedM:cpd15075), C6H6N4O3, charge 0, SMILES CN1C(=O)N=C2NC(=O)NC2=C1O
- H2O2 (MNXM732620; chebi:16240), H2O2, charge 0, SMILES [H]OO[H]

The same reaction in each source database:
- ModelSEED: H2O + O2 + 1-Methylxanthine = H2O2 + 1-Methyluric acid

Names: 1-methylxanthine:oxygen oxidoreductase; R07942; xanthine oxidase
EC numbers: 1.17.3.2 (xanthine oxidase)
Source identifiers: ModelSEED rxn07732
MetaNetX MNXR196092
